Organism: Acinetobacter baylyi (strain ATCC 33305 / BD413 / ADP1)

Sub-pathway: catechol from anthranilate
Step 1 of 1: Anthranilate 1,2-dioxygenase large subunit, gene antA (ACIAD2669), UniProt O85673, EC 1.14.12.1
  anthranilate + NADH + O2 + 3 H(+) = catechol + NH4(+) + CO2 + NAD(+) [RHEA:11076] PMID:11114907
  anthranilate + NADPH + O2 + 3 H(+) = catechol + NH4(+) + CO2 + NADP(+) [RHEA:11072] PMID:11114907
  Cofactors: Fe cation, [2Fe-2S] cluster
  Function: Component of anthranilate dioxygenase multicomponent enzyme system which catalyzes the incorporation of both atoms of molecular oxygen into anthranilate to form catechol.
  Evidence for the pathway: experimental (PMID:11114907)
Step 1 of 1: Anthranilate 1,2-dioxygenase small subunit, gene antB (ACIAD2670), UniProt O85674, EC 1.14.12.1
  anthranilate + NADH + O2 + 3 H(+) = catechol + NH4(+) + CO2 + NAD(+) [RHEA:11076] PMID:11114907
  anthranilate + NADPH + O2 + 3 H(+) = catechol + NH4(+) + CO2 + NADP(+) [RHEA:11072] PMID:11114907
  Evidence for the pathway: experimental (PMID:11114907)
Step 1 of 1: Anthranilate 1,2-dioxygenase electron transfer component, gene antC (ACIAD2671), UniProt O85675, EC 1.18.1.3
  2 reduced [2Fe-2S]-[ferredoxin] + NAD(+) + H(+) = 2 oxidized [2Fe-2S]-[ferredoxin] + NADH [RHEA:16521] PMID:11114907
  Cofactors: FAD, [2Fe-2S] cluster
  Evidence for the pathway: experimental (PMID:11114907)

Pathway: anthranilate degradation via hydroxylation (aromatic compound metabolism) in Acinetobacter baylyi (strain ATCC 33305 / BD413 / ADP1).
